PIN1: innate immunity interactions
Curated in InnateDB. Organism: Homo sapiens.

- AATF physically interacts with PIN1 (physical interaction). gst pull down, epithelial cell, colorectal cancer cell line, PMID 17468107; coimmunoprecipitation, epithelial cell, colorectal cancer cell line, PMID 17468107
- CDC27 interacts with PIN1 (physical association). affinity chromatography technology, PMID 10037602; affinity chromatography technology, PMID 9499405; pull down, epithelial cell, cervical cancer cell line, PMID 9499405; pull down, epithelial cell, cervical cancer cell line, PMID 10037602
- CDKN1B interacts with PIN1 (physical association). affinity chromatography technology, PMID 19584057; pull down, epithelial cell, embryonic kidney cell line, PMID 19584057
- Complex of 3 interactors (physical association). anti bait coimmunoprecipitation, eosinophilic myeloblast, peripheral blood, PMID 16273101
- Complex of 3 interactors (physical association). anti bait coimmunoprecipitation, eosinophilic myeloblast, peripheral blood, PMID 18188456
- Complex of 3 interactors (physical association). anti tag coimmunoprecipitation, epithelial cell, embryonic kidney cell line, PMID 19584057
- Complex of 3 interactors (physical association). coimmunoprecipitation, T cell, peripheral blood mononuclear cell, PMID 17082615
- Complex of 3 interactors (physical association). coimmunoprecipitation, epithelial cell, cervical cancer cell line, PMID 11533658
- ELAVL1 interacts with PIN1 (physical association). anti bait coimmunoprecipitation, eosinophilic myeloblast, peripheral blood, PMID 18188456
- PIN1 interacts with CDC25C (physical association). affinity chromatography technology, PMID 10037602; affinity chromatography technology, PMID 9499405; pull down, epithelial cell, cervical cancer cell line, PMID 9499405; pull down, epithelial cell, cervical cancer cell line, PMID 10037602
- PIN1 interacts with CSNK2A1 (physical association). affinity chromatography technology, PMID 11940573; pull down, epithelial cell, osteosarcoma cell line, PMID 11940573; coimmunoprecipitation, PMID 11940573
- PIN1 interacts with CTNNB1 (physical association). pull down, epithelial cell, cervical cancer cell line, PMID 11533658
- PIN1 interacts with DAB2 (physical association). affinity chromatography technology, PMID 12881709; pull down, epithelial cell, cervical cancer cell line, PMID 12881709
- PIN1 interacts with E2F1 (physical association). chromatin immunoprecipitation assay, epithelial cell, mammary epithelial cell line, PMID 12101225
- PIN1 interacts with GSK3B (physical association). coimmunoprecipitation, epithelial cell, brain cancer cell line, PMID 22184106
- PIN1 interacts with HNRNPD (physical association). anti bait coimmunoprecipitation, eosinophilic myeloblast, peripheral blood, PMID 16273101; coimmunoprecipitation, T cell, peripheral blood mononuclear cell, PMID 17082615
- PIN1 interacts with IRAK1 (physical association). pull down, monocyte, peripheral blood, PMID 21743479; anti bait coimmunoprecipitation, monocyte, peripheral blood, PMID 21743479
- PIN1 interacts with IRF3 (physical association). coimmunoprecipitation, kidney cell line, PMID 19265157; affinity chromatography technology, PMID 16699525
- PIN1 interacts with Irak1 (physical association). pull down, macrophage, ascites, PMID 21743479
- PIN1 interacts with MYT1 (physical association). affinity chromatography technology, PMID 10504341; pull down, epithelial cell, cervical cancer cell line, PMID 9499405; anti tag coimmunoprecipitation, epithelial cell, embryonic kidney cell line, PMID 10504341
- PIN1 interacts with PLK1 (physical association). affinity chromatography technology, PMID 10037602; affinity chromatography technology, PMID 9499405; pull down, epithelial cell, cervical cancer cell line, PMID 9499405; pull down, epithelial cell, cervical cancer cell line, PMID 10037602
- PIN1 interacts with PRKCA (physical association). anti bait coimmunoprecipitation, eosinophilic myeloblast, peripheral blood, PMID 18188456
- PIN1 interacts with SHC1 (physical association). coimmunoprecipitation, epithelial cell, prostate adenocarcinoma cell, PMID 20354186
- PIN1 interacts with SMAD3 (physical association). pull down, keratinocyte, keratinocyte cell line, PMID 19920136; affinity chromatography technology, PMID 19122240; affinity chromatography technology, PMID 19920136
- PIN1 interacts with TP73 (physical association). coimmunoprecipitation, epithelial cell, osteosarcoma cell line, PMID 15175157; affinity chromatography technology, PMID 15175157
- PIN1 physically interacts with DAXX (physical interaction). anti tag coimmunoprecipitation, kidney cell line, PMID 17938171; gst pull down, kidney cell line, PMID 17938171
- PIN1 physically interacts with Fos (physical interaction; Fos dna). gst pull down, fibroblast, embryonic fibroblast cell line, PMID 16123044
- PIN1 physically interacts with IRF3 (physical interaction). coimmunoprecipitation, kidney cell line, PMID 16699525; pull down, kidney cell line, PMID 16699525
- PIN1 physically interacts with MYB (physical interaction). coimmunoprecipitation, myeloblast, promyelocytic leukemia cell line, PMID 18359295
- PIN1 physically interacts with Myb (physical interaction). anti tag coimmunoprecipitation, kidney cell line, PMID 18359295; gst pull down, fibroblast, fibrosarcoma cell line, PMID 18359295
- PIN1 physically interacts with NCOA3 (physical interaction). gst pull down, epithelial cell, cervical cancer cell line, PMID 16227615; coimmunoprecipitation, epithelial cell, breast adenocarcinoma cell line, PMID 16227615; pull down, PMID 16227615; two hybrid, PMID 16227615
- PIN1 physically interacts with Pim1 (physical interaction). anti tag coimmunoprecipitation, kidney cell line, PMID 17294738
- PIN1 physically interacts with RELA (physical interaction). coimmunoprecipitation, kidney cell line, PMID 14690596
- PIN1 physically interacts with SNCA (physical interaction). anti tag coimmunoprecipitation, kidney cell line, PMID 16365047; gst pull down, kidney cell line, PMID 16365047
- PIN1 physically interacts with SNCAIP (physical interaction). anti tag coimmunoprecipitation, fibroblast, kidney, PMID 16365047; gst pull down, kidney cell line, PMID 16365047
- PIN1 physically interacts with STAT3 (physical interaction). coimmunoprecipitation, epithelial cell, cervical cancer cell line, PMID 17563747
- PIN1 physically interacts with Stat3 (physical interaction). anti tag coimmunoprecipitation, fibroblast, kidney, PMID 17563747; gst pull down, epithelial cell, prostate adenocarcinoma cell, PMID 17563747
- PIN1 physically interacts with Stil (physical interaction). gst pull down, epithelial cell, cervical cancer cell line, PMID 16024801; coimmunoprecipitation, epithelial cell, cervical cancer cell line, PMID 16024801
- PLK1 interacts with PIN1 (physical association). gst pull down, epithelial cell, cervical cancer cell line, PMID 16118204; enzymatic study, PMID 16118204; pull down, PMID 16118204; far western blotting, PMID 9499405; affinity chromatography technology, PMID 9499405
- Phosphorylation of MCL1 by PIN1 (phosphorylation; PIN1 as enzyme, MCL1 as enzyme target). gst pull down, kidney cell line, PMID 17670986
- Phosphorylation of PIN1 by PLK1 (phosphorylation; PLK1 as enzyme, PIN1 as enzyme target). protein kinase assay, epithelial cell, ovary, PMID 16118204
- RAF1 interacts with PIN1 (physical association). gst pull down, fibroblast, PMID 15664191; anti tag coimmunoprecipitation, fibroblast, kidney, PMID 15664191; coimmunoprecipitation, PMID 15664191
- SMAD2 interacts with PIN1 (physical association). pull down, keratinocyte, keratinocyte cell line, PMID 19920136; affinity chromatography technology, PMID 19122240; affinity chromatography technology, PMID 19920136
- TOP2A interacts with PIN1 (physical association). affinity chromatography technology, PMID 11940573; pull down, epithelial cell, osteosarcoma cell line, PMID 11940573; coimmunoprecipitation, PMID 11940573